RHEA:62312: salicylate + UDP-alpha-D-glucose = salicylate 2-O-beta-D-glucoside + UDP + H(+)

Left side:
- salicylate: CHEBI:30762; formula C7H5O3, charge -1; SMILES O=C([O-])c1ccccc1O
- UDP-alpha-D-glucose [UDP-α-D-glucose(2−)]: CHEBI:58885; formula C15H22N2O17P2, charge -2; SMILES O=c1ccn([C@@H]2O[C@H](COP(=O)([O-])OP(=O)([O-])O[C@H]3O[C@H](CO)[C@@H](O)[C@H](O)[C@H]3O)[C@@H](O)[C@H]2O)c(=O)[nH]1
Right side:
- salicylate 2-O-beta-D-glucoside [2-(β-D-glucopyranosyloxy)benzoate]: CHEBI:145670; formula C13H15O8, charge -1; SMILES O=C([O-])c1ccccc1O[C@@H]1O[C@H](CO)[C@@H](O)[C@H](O)[C@H]1O
- UDP [UDP(3−)]: CHEBI:58223; formula C9H11N2O12P2, charge -3; SMILES O=c1ccn([C@@H]2O[C@H](COP(=O)([O-])OP(=O)([O-])[O-])[C@@H](O)[C@H]2O)c(=O)[nH]1
- H(+) [hydron]: CHEBI:15378; formula H, charge 1; SMILES [H+]
Reaction SMILES (left to right): O=C([O-])C1=C(O)C=CC=C1.O=C1C=CN([C@@H]2O[C@H](COP(=O)([O-])OP(=O)([O-])O[C@H]3O[C@H](CO)[C@@H](O)[C@H](O)[C@H]3O)[C@@H](O)[C@H]2O)C(=O)N1>>O=C([O-])C1=CC=CC=C1O[C@@H]1O[C@H](CO)[C@@H](O)[C@H](O)[C@H]1O.O=C1C=CN([C@@H]2O[C@H](COP(=O)([O-])OP(=O)([O-])[O-])[C@@H](O)[C@H]2O)C(=O)N1.[H+]
Status: approved, chemically balanced.
Gene Ontology function: GO:0052640 salicylic acid glucosyltransferase (glucoside-forming) activity
Cross-references: MetaCyc RXN-11658

Literature: PMID:18248508, PMID:11641410, PMID:17085977
